MNXR173091: D-glucose:acceptor 1-oxidoreductase

Reaction: AH2 + D-glucono-1,5-lactone = beta-D-glucose + A
Not balanced or not checked.
Compounds:
- AH2 (MNXM1102421; seedM:cpd11610)
- D-glucono-1,5-lactone (MNXM1369177; chebi:16217), C6H10O6, charge 0, SMILES O=C1O[C@H](CO)[C@@H](O)[C@H](O)[C@H]1O
- beta-D-glucose (MNXM1364060; chebi:15903), C6H12O6, charge 0, SMILES OC[C@H]1O[C@@H](O)[C@H](O)[C@@H](O)[C@@H]1O
- A (MNXM35; chebi:13193), H4*, charge 0, SMILES [H][*]([H])([H])[H]
EC numbers: 1.1.99.10 (Transferred entry: 1.1.5.9)

The same reaction in each source database:
- ModelSEED rxn15031 (D-glucose:acceptor 1-oxidoreductase; R00305): beta-D-Glucose + A = Gluconolactone + AH2
